H2AC21: pathway-derived functional interactions
Reactome functional interaction network. Organism: Homo sapiens.

H2AC21 is acted on by [expression control] SIN3A, SMARCA4.